Organism: Homo sapiens
General function: Involved in calcium ion binding
Specific function: May be involved in the calcium-dependent regulation of rhodopsin phosphorylation
Domains: efhand (PF00036)

Associated metabolites
Calcium

Gene Ontology
Function: ion binding; cation binding; metal ion binding; binding; calcium ion binding

References
PMID 14702039, PMID 15489334, PMID 16710414, PMID 11230166, PMID 10520747

Protein: Hippocalcin-like protein 4 (gene HPCAL4, UniProt Q9UM19, HMDBP07736, locus 1p34.2); also called HLP4